YBEY: innate immunity interactions
Curated in InnateDB. Organism: Homo sapiens.

- ZNF444 interacts with YBEY (physical association). anti tag coimmunoprecipitation, epithelial cell, embryonic kidney cell line, PMID 26186194